Organism: Polynucleobacter necessarius subsp. necessarius (strain STIR1)

Sub-pathway: isopentenyl diphosphate from 1-deoxy-D-xylulose 5-phosphate
Step 3 of 6: 4-diphosphocytidyl-2-C-methyl-D-erythritol kinase, gene ispE (Pnec_1624), UniProt B1XS63, EC 2.7.1.148
  4-CDP-2-C-methyl-D-erythritol + ATP = 4-CDP-2-C-methyl-D-erythritol 2-phosphate + ADP + H(+) [RHEA:18437]
  Function: Catalyzes the phosphorylation of the position 2 hydroxy group of 4-diphosphocytidyl-2C-methyl-D-erythritol.
  Evidence for the pathway: by sequence model

Pathway: isopentenyl diphosphate biosynthesis via DXP pathway (isoprenoid biosynthesis) in Polynucleobacter necessarius subsp. necessarius (strain STIR1).
